# tropomyosin kinase
EC 2.7.11.28
Class: Transferases > Transferring phosphorus-containing groups > Protein-serine/threonine kinases
Systematic name: ATP:tropomyosin O-phosphotransferase
Also called: tropomyosin kinase (phosphorylating); STK (ambiguous)

[Reaction]
* ATP + tropomyosin = ADP + O-phosphotropomyosin

[Reactions in KEGG]
* ATP + Tropomyosin <=> ADP + O-Phosphotropomyosin (R02980)

[Substrates]
* ATP; tropomyosin

[Products]
* ADP; O-phosphotropomyosin

[Comment]
* The enzyme phosphorylates casein equally well, and histone and phosvitin to a lesser extent. The acceptor is a serine residue in the protein.

[History]
* EC 2.7.11.28 created 1990 as EC 2.7.1.132, transferred 2005 to EC 2.7.11.28

[References]
* deBelle I and Mak AS. Isolation and characterization of tropomyosin kinase from chicken embryo. Biochim Biophys Acta 925:17-26 (1987) PMID:3593768
* Montgomery K and Mak AS. In vitro phosphorylation of tropomyosin by a kinase from chicken embryo. J Biol Chem 259:5555-60 (1984) PMID:6325440
* Watson MH et al. Phosphorylation of alpha alpha- and beta beta-tropomyosin and synthetic peptide analogues. Biochemistry 27:4506-12 (1988) PMID:3166994
